3β-hydroxysesquiterpene lactone biosynthesis

Organisms with evidence: Tanacetum parthenium
Source: MetaCyc

Identifier: PWY-7497
Synonyms: 3β-hydroxysesquiterpene lactone biosynthesis
Pathway class: Sesquiterpene Lactone Biosynthesis
Linked pathways: (+)-costunolide (12,6α) -> costunolide biosynthesis
Expected taxonomic range: Viridiplantae
Expected taxonomic range: Viridiplantae

Reaction steps:
1. (+)-costunolide (12,6α) + a reduced [NADPH-hemoprotein reductase] + oxygen => parthenolide + an oxidized [NADPH-hemoprotein reductase] + H2O (EC 1.14.14.-; RXN-15531)
   enzyme: parthenolide synthase, gene not recorded
   enzyme: parthenolide synthase [Tanacetum parthenium], encoded by CYP71CA1
2. parthenolide + a reduced [NADPH-hemoprotein reductase] + oxygen => 3β-hydroxyparthenolide + an oxidized [NADPH-hemoprotein reductase] + H2O (EC 1.14.14.-; RXN-15532)
   enzyme: parthenolide 3β-hydroxylase, gene not recorded (protein sesquiterpenoid 3β-hydroxylase)
   enzyme: parthenolide 3-hydroxylase [Tanacetum parthenium], encoded by CYP71CB1
3. (+)-costunolide (12,6α) + a reduced [NADPH-hemoprotein reductase] + oxygen => 3β-hydroxycostunolide + an oxidized [NADPH-hemoprotein reductase] + H2O (EC 1.14.14.-; RXN-15533)
   enzyme: costunolide 3β-hydroxylase, gene not recorded (protein sesquiterpenoid 3β-hydroxylase)
   enzyme: costunolide 3-hydroxylase [Tanacetum parthenium], encoded by CYP71CB1

Genes (2): CYP71CA1, CYP71CB1
